Pathway figure: Recently identified drivers in signaling pathways involved in adrenal tumorigenesis
Paper: Novel Insights into the Genetics and Pathophysiology of Adrenocortical Tumors. Ludivine Drougat, et al. Front Endocrinol (Lausanne). 2015;6:96. PMC4460803, Figure 2
Possible Homo sapiens genes, matched automatically to the figure's text: CYP11B1, STAR, CYP21A2, ARMC5, LGR4, ZNRF3, FZD6, LRP6

Caption: Effects of recently identified drivers in signaling pathways involved in adrenal tumorigenesis. (A) Alterations in the PKA pathway caused by PRKACAp.L206R and PRKACALeu199_Cys200insTrp mutations in adrenocortical adenomas. Under normal conditions, the catalytic and regulatory subunits of PKA form a heterotetramer. In response to ACTH stimulation, the catalytic subunits are released from the complex in an active form. The free catalytic subunits phosphorylate their substrates and thereby increase the transcription of target genes. These target genes are mainly involved in the synthesis of cortisol and other steroids. The p.L206R and Leu199_Cys200insTrp mutations in the PRKACA gene alter its interaction with regulatory subunits of PKA leading to constitutive activation of PKAcα and increased steroidogenesis. (B) ARMC5, a new indirect or direct regulator of steroidogenic and apoptosis processes. ARMC5 inactivating mutations induce a decreased steroidogenic capacity and a protection against cell death. (C) ZNRF3 a negative feedback regulator of the Wnt/β-catenin signaling pathway. 1, In the absence of R-spondin (RPSO), ZNRF3 induces the poly-ubiquitination of Frizzled receptors (FZD) that promote their degradation. 2, In the presence of RSPO, ZNRF3 interacts with the complex RSPO/LGR4, which results in the turnover of ZNRF3 and thus the stability of FZD and the stimulation of Wnt/β-catenin signaling. 3, In ACC, ZNRF3 alterations can produce similar effects of RSPO stimulation leading to an activation of Wnt/β-catenin signaling. Red stars represent mutated or altered proteins.
